Organism: Ruegeria pomeroyi (strain ATCC 700808 / DSM 15171 / DSS-3) (Silicibacter pomeroyi)

Sub-pathway: AMP from IMP
Step 1 of 2: Adenylosuccinate synthetase, gene purA (SPO1318), UniProt Q5LTU4, EC 6.3.4.4
  IMP + L-aspartate + GTP = N(6)-(1,2-dicarboxyethyl)-AMP + GDP + phosphate + 2 H(+) [RHEA:15753]
  Cofactors: Mg(2+)
  Location: Cytoplasm
  Evidence for the pathway: by sequence model

Pathway: AMP biosynthesis via de novo pathway (purine metabolism) in Ruegeria pomeroyi (strain ATCC 700808 / DSM 15171 / DSS-3) (Silicibacter pomeroyi).
